3'-5' exoribonuclease 1 (gene ERI1, UniProt Q8IV48, HMDBP08824, locus 8p23.1); also called 3'-5' exonuclease ERI1, Eri-1 homolog, HEXO, Histone mRNA 3'-end-specific exoribonuclease, Histone mRNA 3'-exonuclease 1, Protein 3'hExo

Organism: Homo sapiens
EC: 3.1.13.1
Location: Nucleus; Nucleus; Cytoplasm; nucleolus
General function: Involved in exonuclease activity
Specific function: RNA exonuclease that binds to the 3'-end of histone mRNAs and degrades them, suggesting that it plays an essential role in histone mRNA decay after replication. A 2' and 3'-hydroxyl groups at the last nucleotide of the histone 3'-end is required for efficient degradation of RNA substrates. Also able to degrade the 3'-overhangs of short interfering RNAs (siRNAs) in vitro, suggesting a possible role as regulator of RNA interference (RNAi). Requires for binding the 5'-ACCCA-3' sequence present in stem-loop structure. Able to bind other mRNAs. Required for 5.8S rRNA 3'-end processing. Also binds to 5.8s ribosomal RNA. Binds with high affinity to the stem-loop structure of replication- dependent histone pre-mRNAs
Domains: SAP (PF02037), Exonuc_X-T (PF00929)

Associated metabolites
Magnesium

Gene Ontology
Component: cell part; intracellular
Function: exonuclease activity; nuclease activity; nucleic acid binding; hydrolase activity, acting on ester bonds; binding; catalytic activity; hydrolase activity

References
PMID 14702039, PMID 15489334, PMID 19690332, PMID 17974005, PMID 14536070, PMID 14961122, PMID 16912046, PMID 15451662